MCAM: pathway-derived functional interactions
Reactome functional interaction network. Organism: Homo sapiens.

- MCAM is acted on by [expression control] TFAP2A.